4-cis-undecenoyl-CoA (cpd33605) in ModelSEED biochemistry

formula C32H50N7O17P3S, charge -4, mass 929.765; SMILES CCCCCC/C=C\CCC(=O)SCCNC(=O)CCNC(=O)[C@H](O)C(C)(C)COP(=O)([O-])OP(=O)([O-])OC[C@H]1O[C@@H](n2cnc3c(N)ncnc32)[C@H](O)[C@@H]1OP(=O)([O-])[O-]; InChIKey AFMMIIQKXQNEDN-NSDZGHCESA-J

Synonyms: 4Z-undecenoyl-CoA

MetaCyc CPD-15668

Consumed in:
- Acetyl-CoA + 4-cis-undecenoyl-CoA <=> CoA + 6-cis, 3-oxo-tridecenoyl-CoA (rxn40881, EC 2.3.1.16)
- O2 + 4-cis-undecenoyl-CoA => H2O2 + 2-trans, 4-cis-undecadienoyl-CoA (rxn47206)